FAM53C (family with sequence similarity 53, member C)
Signalling relations curated in SPIKE. Organism: Homo sapiens.

- Interacts with: YWHAZ (Y2H) [PMID 20936779]; YWHAG (Y2H) [PMID 20936779]